Fbxo45 (MGI:MGI:2447775)
Organism: Mus musculus
Type: Gene Ontology causal activity model

Annotated activities:
- Fbxo45 acts causally upstream of or within neuron migration (occurs in spinal cord) [mutant phenotype: PMID 19398581]
- Fbxo45 acts causally upstream of or within anterior commissure morphogenesis [mutant phenotype: PMID 19398581]
- Fbxo45 acts causally upstream of or within cerebral cortex tangential migration [mutant phenotype: PMID 19398581]
- Fbxo45 acts causally upstream of or within synapse assembly involved in innervation (occurs in peripheral nervous system) [mutant phenotype: PMID 19398581]
- Fbxo45 acts causally upstream of or within innervation [mutant phenotype: PMID 19398581]
- Fbxo45 acts causally upstream of or within neuron migration (occurs in cerebral cortex) [mutant phenotype: PMID 19398581]
- Fbxo45 acts causally upstream of or within corticospinal tract morphogenesis [mutant phenotype: PMID 19398581]
- Fbxo45 acts causally upstream of or within cerebral cortex radially oriented cell migration [mutant phenotype: PMID 19398581]
- Fbxo45 has protein binding; input Skp1 [physical interaction: PMID 19398581]
- Fbxo45 has protein binding; input Mycbp2 [physical interaction: PMID 19398581]
Other statements:
- Fbxo45 (part of not SCF ubiquitin ligase complex) [direct assay: PMID 19398581]